Pathway figure: Microbial Poly-Gamma-Glutamic Acid (Gamma-PGA) as an Effective Tooth Enamel Protectant
Paper: Microbial Poly-γ-Glutamic Acid (γ-PGA) as an Effective Tooth Enamel Protectant. Mattia Parati, et al. Polymers (Basel). 2022 Jul;14(14):2937. PMC9317725, F1
Candidate Homo sapiens genes, from OCR of the figure and alias matching: C6, C3, C5, AR

Caption: Factors and pathways involved in the biosynthesis of poly (γ-glutamic acid) (γ-PGA). Herein, the metabolic pathway (in red) of γ-PGA producers has been summarised. In red, the energy generation pathways have been shown. Similarly, γ-PGA generation intermediates/components have been presented in green. The figure also illustrates polymerisation of d- and l-glutamic acid monomers (red and blue dots respectively) into a polymeric chain by the enzymatic complex. The physical arrangement of the polymer, with varying D/L ratios, in solution has also been summarised. Light blue and purple hexagons represent cross-linked NAM and NAG moieties of Gram-positive peptidoglycan. GDH—Glutamate dehydrogenase; L-GPA—l-glutamic acid:pyruvate aminotransferase; AR—alanine racemase; D-GPA—d-glutamic acid:pyruvate aminotransferase; GLR—glutamate racemase.
